Pathway figure: Altered cancer pathways in ASL, CCA and HCC
Paper: Somatic mutation signatures in primary liver tumors of workers exposed to ionizing radiation. David S. Goerlitz, et al. Sci Rep. 2019;9:18199. PMC6890664, Figure 4
Text mining of the figure suggests these Homo sapiens genes: FN1, RHO, TRIM28, FLNA, ATM, YWHAE, SSH2, VIM, FGF8, FGF10, EGF, FOXO1, TTN, BRCC3, CTNNB1, TGFBR1, ALK, GNAS, GNAI2, TRRAP, PRKCI, MYH3, KIF7

Caption: Altered cancer pathways in ASL, CCA and HCC. Core pathway analysis identified genomic alterations in multiple canonical pathways. Alterations in (a) ASL, (b) CCA, and (c) HCC include point mutations, insertions and deletions. Alteration types were represented by different colors, respectively. P-values represent significance (p = 0.05, Fisher’s exact test; not significant under FDR or Bonferroni correction).
